Organism: Burkholderia multivorans (strain ATCC 17616 / 249)

Sub-pathway: L-valine from pyruvate
Step 2 of 4: Ketol-acid reductoisomerase (NADP(+)), gene ilvC (Bmul_1015), UniProt A9AJN1, EC 1.1.1.86
  (2R)-2,3-dihydroxy-3-methylbutanoate + NADP(+) = (2S)-2-acetolactate + NADPH + H(+) [RHEA:22068]
  (2R,3R)-2,3-dihydroxy-3-methylpentanoate + NADP(+) = (S)-2-ethyl-2-hydroxy-3-oxobutanoate + NADPH + H(+) [RHEA:13493]
  Cofactors: Mg(2+)
  Evidence for the pathway: by sequence model

Pathway: L-valine biosynthesis (amino-acid biosynthesis) in Burkholderia multivorans (strain ATCC 17616 / 249).
